# DUSP22 (dual specificity phosphatase 22)

Organism: Homo sapiens
Source: DEPOD

Protein substrates and sites (6):
- STAT3 (signal transducer and activator of transcription 3): (in vivo); PMID 16636663
- MAPK1 (mitogen-activated protein kinase 1): (in vitro); PMID 11733513
- MAPK14 (mitogen-activated protein kinase 14): (in vitro and in vivo); PMID 11346645
- MAPK8 (mitogen-activated protein kinase 8): (in vitro and in vivo); PMID 11346645, 12204117
- MBP (myelin basic protein): (in vitro); PMID 12204117
- ESR1 (estrogen receptor 1): Ser-118 PPPQLsPFLQP (in vitro and in vivo); PMID 17384676
